# growth factor binder
Organism: Homo sapiens
Source: GO_Intercell, functional category of intercellular communication
Parent category: ligand regulator

Members (66):
A2M, BMPR2, CCN1, CCN2, CD36, COL1A1, COL1A2, COL2A1, COL3A1, COL6A1, CXCL13, EGFR, ENG, ERBB3, FGFBP1, FLT1, FURIN, GLG1, GPC1, HTRA1, IGF2R, IGFALS, IGFBP1, IGFBP2, IGFBP3, IGFBP4, IGFBP5, IGFBP6, IGFBP7, IGFBPL1, IL1RN, IL36RN, IL6ST, IL9R, INSR, ITGAV, ITGB3, ITGB4, KAZALD1, KIT, KL, LIFR, LRG1, LRP2, LTBP2, LTBP3, LTBP4, NOG, NRP1, NRROS
PCSK6, PDGFA, PDGFB, PXDN, RPS19, RPS2, S100A13, SRPX2, TGFB3, TGFBR3, THBS1, TSKU, TWSG1, VASN, WFIKKN1, WFIKKN2